Compound: 1-O-Sinapoyl-beta-D-glucose
KEGG compound C01175
Also called: 1-O-Sinapoyl beta-D-glucoside

## Properties
Formula: C17H22O10
Exact mass: 386.1213
Mol weight: 386.35

## Reactions
2 1-O-Sinapoyl-beta-D-glucose <=> 1,2-Bis-O-sinapoyl-beta-D-glucose + D-Glucose (R00063, EC 2.3.1.103)
UDP-glucose + Sinapate <=> UDP + 1-O-Sinapoyl-beta-D-glucose (R02380, EC 2.4.1.120, 2.4.1.126)
D-Glucose + Sinapine <=> 1-O-Sinapoyl-beta-D-glucose + Choline (R03075, EC 2.3.1.91)
1-O-Sinapoyl-beta-D-glucose + (S)-Malate <=> D-Glucose + Sinapoyl malate (R03323, EC 2.3.1.92)
1-O-Sinapoyl-beta-D-glucose + Cyanidin 3-O-glucoside <=> Sinapate + Cyanidin 3,5-O-diglucoside (R10261, EC 2.4.1.299)
Pelargonidin 3-O-glucoside + 1-O-Sinapoyl-beta-D-glucose <=> Pelargonin + Sinapate (R10298, EC 2.4.1.299)
Delphinidin 3-O-glucoside + 1-O-Sinapoyl-beta-D-glucose <=> Delphinidin 3,5-diglucoside + Sinapate (R10299, EC 2.4.1.299)

## Pathways
Phenylpropanoid biosynthesis (map00940)
Biosynthesis of secondary metabolites (map01110)

## Classification
Phytochemical compounds > Phenylpropanoids > Monolignols > Sinapate derivatives

## Cross-references
PubChem: 4402
ChEBI: 16546
KNApSAcK: C00013592
PDB-CCD: SGS[PDBj]
J-GLOBAL: J613.283I
